Pathway figure: Cyst(e)ine-glutathione-GPX4 axis regulates ferroptosis
Paper: Metabolic Regulation of Ferroptosis in Cancer. Min Ji Kim, et al. Biology (Basel). 2021 Feb;10(2):83. PMC7911352, Figure 2
Text mining of the figure suggests these Homo sapiens genes: BECN1, BAP1, OTUB1, SLC7A11, IDH1, GSS, GPX4, HSPA5, ATF4, SEPHS2

Caption: The cyst(e)ine-glutathione-GPX4 axis regulates ferroptosis. The cystine/glutamate antiporter, system Xc−, is composed of two subunits, SLC7A11 and SLC3A2. System Xc− is the dominant pathway for regulating cysteine levels within cells by transporting cystine into cells. An alternate pathway for synthesizing cysteine is through the transsulfuration pathway. Cysteine is used as a substrate for glutathione biosynthesis, which is further used to activate GPX4 to inhibit lipid peroxidation. This antioxidative activity of GPX4 allows for the prevention of ferroptosis. Selenium metabolism is important for the activity of GPX4, which is a selenoprotein. Ferroptosis inhibiting and inducing factors are indicated in green and red, respectively. (Abbreviations: AMPK, AMP-activated protein kinase; ARF, alternative reading frame; ATF4, activating transcription factor 4; BAP1, BRCA1-associated protein 1; BECN1, beclin 1; CARS, cysteinyl-tRNA synthetase; DJ-1/PARK7, cancer- and Parkinson’s disease (PD)-associated protein; GCL, glutamate-cysteine ligase; GPX4, glutathione peroxidase 4; GR, glutathione reductase; GSS, glutathione synthetase; HSPA5, heat shock protein family A member 5; IDH1, isocitrate dehydrogenase 1; NADPH, nicotinamide adenine dinucleotide phosphate; ΔNp63, N-terminal truncated isoform of p63; NRF2, nuclear factor erythroid 2–related factor 2; OTUB1, OTU deubiquitinase, ubiquitin aldehyde binding 1; SEPHS2, selenophosphate synthetase 2; SLC3A2, solute carrier family 3 member 2; SLC7A11, solute carrier family 7 member 11).
